Data on one enzyme class from the literature (BRENDA) (part 1 of 2)
Reaction: 4-Coumaroyl-CoA + shikimate = CoA + 4-coumaroylshikimate

Strack, D.; Keller, H.; Weissenböck, G. Enzymatic synthesis of hydroxycinnamic acid esters of sugar acids and hydroaromatic acids by protein preparations from rye (Secale cereale) primary leaves (1987), J. Plant Physiol., 131, 61-73.
Organisms: Secale cereale
Substrates and products: 4-coumaroyl-CoA + shikimate -> CoA + 5-O-(4-coumaroyl)shikimate (best substrate); caffeoyl-CoA + shikimate -> CoA + 5-O-caffeoylshikimate (condensation at 52% the rate of the reaction with p-coumaroyl-CoA); feruloyl-CoA + shikimate -> CoA + 5-O-feruloylshikimate (condensation at 22% the rate of the reaction with p-coumaroyl-CoA); 1-hydroxycinnamoyl glucose esters, gluconolactone, galactonate, glucuronate, ascorbate, malate, m-tartrate; sinapoyl-CoA + shikimate -> CoA + 5-O-sinapoylshikimate (condensation at 29% the rate of the reaction with p-coumaroyl-CoA)
Activators (+): EDTA (activation)
KM: 0.024 mM for 4-coumaroyl-CoA; 0.045 mM for caffeoyl-CoA; 0.59 mM for shikimate (with 4-coumaroyl-CoA); 83 mM for shikimate (with caffeoyl-CoA)
Specific activity: 0.0056 µmol/min/mg
Source tissue: leaf (primary)
pH optimum: 7.1 (200 mM potassium phosphate buffer)
pH range: 6.3-7.7 (about 80% of maximal activity at pH 6.3 and 7.7)
Thermal stability: 80 °C (denaturation after 5 min)
Storage: -20°C, at least 6 months
Purification: partial

Strack, D.; Gross, W.; Heilemann, J.; Keller, H.; Ohm, S. Enzymic synthesis of hydroxycinnamic acid esters of glucaric acid and hydroaromatic acids from the respective 1-O-hydroxycinnamoylglucoside and hydroxycinnamoyl-Coenzyme A thioester as acyldonors with a protein preparation from Cestrum elegans leaves (1987), Z. Naturforsch. C, 43c, 32-36.
Organisms: Cestrum elegans
Natural substrates and products: 4-coumaroyl-CoA + shikimate -> CoA + 5-O-(4-coumaroyl)shikimate (biosynthetic pathway of hydroxycinnamic acid glucaric acid)
Substrates and products: 4-coumaroyl-CoA + quinate -> CoA + 4-coumaroylquinate; 4-coumaroyl-CoA + shikimate -> CoA + 5-O-(4-coumaroyl)shikimate; no substrates are 1-hydroxycinnamoyl glucose
Source tissue: leaf

Ulbrich, B.; Zenk, M.H. Partial purification and properties of p-hydroxycinnamoyl-CoA: shikimate-p-hydroxy-cinnamoyl transferase from higher plants (1980), Phytochemistry, 19, 1625-1629.
Organisms: Cichorium endivia
Substrates and products: 4-coumaroyl-CoA + shikimate <=> CoA + 5-O-(4-coumaroyl)shikimate
Activators (+): Tris/HCl (activation)
KM: 0.039 mM for shikimate; 0.119 mM for 4-coumaroylshikimate; 0.162 mM for CoA; 1.2 mM for 4-coumaroyl-CoA
Specific activity: 1.134 µmol/min/mg
Source tissue: cell suspension culture
Molecular weight: 58000 Da (gel filtration)
pH optimum: 6.5
pH range: 5-9
Temperature optimum: 40 °C
Storage: -20°C, 0.1 M phosphate buffer, pH 6.5, 65% of initial activity retained for at least 85 days
Purification: partial

Lotfy, L.; Fleuriet, A.; Macheix, J.J. Partial purification and characterization of hydroxycinnamoyl CoA:transferase from apple and date fruits (1992), Phytochemistry, 31, 767-772.
Organisms: Phoenix dactylifera
Substrates and products: 4-coumaroyl-CoA + quinate -> CoA + 4-coumaroylquinate; 4-coumaroyl-CoA + shikimate -> CoA + 5-O-(4-coumaroyl)shikimate (best substrate); caffeoyl-CoA + shikimate -> CoA + 5-O-caffeoylshikimate; feruloyl-CoA + shikimate -> CoA + 5-O-feruloylshikimate
Inhibitors (-): Sodium diphosphate; tricine (weak, not Tris/HCl)
KM: 0.006 mM for feruloyl-CoA; 0.0067 mM for caffeoyl-CoA; 0.0086 mM for 4-coumaroyl-CoA; 1 mM for shikimate
Specific activity: 0.732 µmol/min/mg
Source tissue: fruit
Molecular weight: 40000 Da (gel filtration)
pH optimum: pI: 4.63; 6.5 (50 mM potassium phosphate buffer)
pH range: 5.5-7.5 (about half-maximal activity at pH 5.5 and 7.5)
Temperature optimum: 40 °C
Stability: glycerol stabilizes during storage
Storage: -20°C, with 10% glycerol at least 30 days
Purification: partial

Lotfy, S.; Fleuriet, A.; Macheix, J.J. Hydroxycinnamoyl-CoA: transferases in higher plants. II. Characterization in Cichorium endivia and Raphanus sativus and comparison with other plants (1994), Plant Physiol. Biochem., 32, 355-363.
Organisms: Cichorium endivia, Raphanus sativus
Natural substrates and products: 4-coumaroyl-CoA + shikimate -> CoA + 5-O-(4-coumaroyl)shikimate (hydroxycinnamic acid-shikimate ester biosynthesis) [Raphanus sativus, Cichorium endivia]
Substrates and products: 4-coumaroyl-CoA + quinate -> CoA + 4-coumaroylquinate [Raphanus sativus]; 4-coumaroyl-CoA + shikimate -> CoA + 5-O-(4-coumaroyl)shikimate [Raphanus sativus, Cichorium endivia]; caffeoyl-CoA + shikimate -> CoA + 5-O-caffeoylshikimate [Raphanus sativus, Cichorium endivia]; feruloyl-CoA + shikimate -> CoA + 5-O-feruloylshikimate [Raphanus sativus, Cichorium endivia]; no substrate: cinnamoyl-CoA, L-malate, D(+)-malate, L(+)-tartrate, m-tartrate, citrate, glucose, UDP-glucose, myo-inositol, tyramine, agmatine [Raphanus sativus, Cichorium endivia]
Metals and ions: Ca2+ (sligthly stimulated by 3.0 mM, inhibition at 5 mM) [Raphanus sativus, Cichorium endivia]; Mg2+ (slightly stimulated by 0.5 mM, inhibition at 5 mM) [Raphanus sativus, Cichorium endivia]
Activators (+): EDTA (no effect) [Raphanus sativus, Cichorium endivia]
Inhibitors (-): Ca2+ (inhibition at 5 mM) [Cichorium endivia, Raphanus sativus]; DTT (concentration above 5 mM results in a marked inhibition of activity) [Cichorium endivia, Raphanus sativus]; Mg2+ (inhibition at 5 mM) [Cichorium endivia, Raphanus sativus]
KM: 12.5 mM for caffeoyl-CoA [Cichorium endivia]; 14.3 mM for 4-coumaroyl-CoA [Raphanus sativus, Cichorium endivia]; 15.4 mM for feruloyl-CoA [Cichorium endivia]; 30.5 mM for caffeoyl-CoA [Raphanus sativus]; 55.5 mM for feruloyl-CoA [Raphanus sativus]
Source tissue: leaf [Raphanus sativus]
Molecular weight: 40000 Da (gel filtration) [Raphanus sativus, Cichorium endivia]
pH optimum: 6.5 (50 mM potassium phosphate buffer) [Cichorium endivia]; 6.5 (pI: 4.33) [Cichorium endivia]; 6.8 (50 mM potassium phosphate buffer) [Raphanus sativus]
pH range: 5-9 [Raphanus sativus, Cichorium endivia]
Storage: -20°C, for several months, no apparent loss of activity [Cichorium endivia]

Lotfy, S. Inactivation and kinetic characterization of hydroxycinnamoyl-CoA:hydroaromatic acid O-hydroxycinnamoyltransferases from Cichorium endivia and Phoenix dactylifera (1995), Plant Physiol. Biochem., 33, 423-431.
Organisms: Phoenix dactylifera
Reaction and mechanism: 4-coumaroyl-CoA + shikimate = CoA + 4-coumaroylshikimate (quasi-independent bi-bi random mechanism)
Substrates and products: 4-coumaroyl-CoA + quinate -> CoA + 4-coumaroylquinate; 4-coumaroyl-CoA + shikimate -> CoA + 5-O-(4-coumaroyl)shikimate; caffeoyl-CoA + shikimate -> CoA + 5-O-caffeoylshikimate; feruloyl-CoA + shikimate -> CoA + 5-O-feruloylshikimate
Inhibitors (-): 4,4(-diisothiocyano-2,2)-stilbene disulfonic acid; diethylpyrocarbonate (80% reversion after treatment with hydroxylamine); DTT; no effect: 2,3-butanedione, phenylmethylsulfonylfluoride and N-methylmaleimide; p-chloromercuribenzenesulfonic acid
KM: 0.006 mM for feruloyl-CoA; 0.0067 mM for caffeoyl-CoA; 0.0086 mM for 4-coumaroyl-CoA
Source tissue: leaf
Purification: partial

Hohlfeld, M.; Veit, M.; Strack, D. Hydroxycinnamoyltransferases Involved in the accumulation of caffeic acid esters in gametophytes and sporophytes of Equisetum arvense (1996), Plant Physiol., 111, 1153-1159.
Organisms: Equisetum arvense
Substrates and products: 3-phenylacryloyl-CoA + shikimate -> CoA + 3-phenylacryloylshikimate; 4-coumaroyl-CoA + shikimate -> CoA + 5-O-(4-coumaroyl)shikimate (shikimate cannot be replaced by quinate); caffeoyl-CoA + shikimate -> CoA + 5-O-caffeoylshikimate; cinnamoyl-CoA + shikimate -> CoA + 5-O-cinnamoylshikimate; feruloyl-CoA + shikimate -> CoA + 5-O-feruloylshikimate
KM: 0.41 mM for caffeoyl-CoA; 0.5 mM for 4-coumaroyl-CoA; 1.1 mM for 3-phenylacryloyl-CoA; 1.9 mM for feruloyl-CoA; 4.32 mM for shikimate; 5.5 mM for shikimate
Specific activity: change of enzyme activity during a 1-year growth period
Molecular weight: 50000 Da (gel filtration)
pH optimum: 7.5 (Tris-HCl)
pH range: 6.2-8.5 (about half-maximal activity at pH 6.2 in potassium phosphate buffer and 8.5 in Tris-HCl puffer)
Temperature optimum: 40 °C
Storage: -20°C, for several months with 10-20% loss of apparent activities after thawing; -80°C, for several months with 10-20% loss of apparent activities after thawing
Purification: partial

Gang, D.R.; Beuerle, T.; Ullmann, P.; Werck-Reichhart, D.; Pichersky, E. Differential production of meta hydroxylated phenylpropanoids in sweet basil peltate glandular trichomes and leaves is controlled by the activities of specific acyltransferases and hydroxylases (2002), Plant Physiol., 130, 1536-1544.
Organisms: Ocimum basilicum
Natural substrates and products: 4-coumaroyl-CoA + shikimate -> CoA + 5-O-(4-coumaroyl)shikimate (enzyme appears to play a critical role in the phenylpropanoid pathway, both upstream and downstream of the 3-hydroxylation step)
Substrates and products: 4-coumaroyl-CoA + shikimate -> CoA + 5-O-(4-coumaroyl)shikimate; caffeoyl-CoA + shikimate -> CoA + 5-O-caffeoylshikimate (the activity is 100fold lower than the activity with coumaroyl-CoA)
Source tissue: gland; leaf; enzyme activity is much higher in tissues that are actively producing eugenol than in tissues that are not
Molecular weight: 48000 Da (gel filtration)
pH optimum: 7 (50 mM potassium phosphate buffer)
Temperature optimum: 37 °C (enzyme extremely stable)
Temperature range: above 40°C rapid and irreversible loss of activity
Storage: incubation for days at room temperature, multiple freeze/thaw cycles, holding at -20°C for several months, with or without the addition of 10% glycerol, no loss of activity
Purification: partial

Hoffmann, L.; Maury, S.; Martz, F.; Geoffroy, P.; Legrand, M. Purification, cloning, and properties of an acyltransferase controlling shikimate and quinate ester intermediates in phenylpropanoid metabolism (2003), J. Biol. Chem., 278, 95-103.
Organisms: Nicotiana tabacum
Natural substrates and products: 4-coumaroyl-CoA + shikimate -> CoA + 5-O-(4-coumaroyl)shikimate (enzyme appears to play a critical role in the phenylpropanoid pathway, both upstream and downstream of the 3-hydroxylation step)
Substrates and products: 4-coumaroyl-CoA + quinate <=> CoA + 4-coumaroylquinate; 4-coumaroyl-CoA + shikimate <=> CoA + 5-O-(4-coumaroyl)shikimate; caffeoyl-CoA + shikimate <=> CoA + 5-O-caffeoylshikimate; feruloyl-CoA + shikimate <=> CoA + 5-O-feruloylshikimate; no substrate: anthranilate, glucose, malate, tyramine, spermidine, spermine, putrescine, agmatine, benzyl alcohol
KM: 0.05 mM for caffeoyl-CoA; 0.07 mM for quinate; 0.35 mM for feruloyl-CoA; 0.6 mM for 4-coumaroyl-CoA; 0.75 mM for shikimate
Source tissue: stem
Cloning: expression in Escherichia coli
Purification: recombinant enzyme

Ramirez-Ahumada, M.d.e.l.C.; Timmermann, B.N.; Gang, D.R. Biosynthesis of curcuminoids and gingerols in turmeric (Curcuma longa) and ginger (Zingiber officinale): identification of curcuminoid synthase and hydroxycinnamoyl-CoA thioesterases (2006), Phytochemistry, 67, 2017-2029.
Organisms: Curcuma longa, Zingiber officinale
Natural substrates and products: 4-coumaroyl-CoA + shikimate -> CoA + 5-O-(4-coumaroyl)shikimate [Zingiber officinale, Curcuma longa]; the enzyme is involved in the phenylpropanoid pathway and the biosynthesis of curcuminoids and in lignification, the enzyme activity is modulated in plants as a mechanism to control production of specific metabolites, overview [Zingiber officinale, Curcuma longa]
Substrates and products: 4-coumaroyl-CoA + shikimate -> CoA + 5-O-(4-coumaroyl)shikimate (product: product determination) [Zingiber officinale, Curcuma longa]
Source tissue: leaf [Zingiber officinale, Curcuma longa]; rhizome [Zingiber officinale, Curcuma longa]; shoot (1.5-2.0fold higher enzyme activity compared to leaves and rhizomes) [Curcuma longa]; shoot (1.6fold higher enzyme activity compared to leaves and rhizomes) [Zingiber officinale]
pH optimum: 7 (assay at) [Zingiber officinale, Curcuma longa]
Temperature optimum: 37 °C (assay at) [Zingiber officinale, Curcuma longa]

Chen, F.; Srinivasa Reddy, M.S.; Temple, S.; Jackson, L.; Shadle, G.; Dixon, R.A. Multi-site genetic modulation of monolignol biosynthesis suggests new routes for formation of syringyl lignin and wall-bound ferulic acid in alfalfa (Medicago sativa L.) (2006), Plant J., 48, 113-124.
Organisms: Medicago sativa
Natural substrates and products: the enzyme is part of the monolignol pathway, enzymes of this pathway are individually downregulated resulting in compositional changes in lignin and wall-bound hydroxycinnamic acids, modelling, enzyme expression and metabolism, regulation, overview
Source tissue: enzyme expression and metabolism, regulation, overview

Shadle, G.; Chen, F.; Reddy, M.S.; Jackson, L.; Nakashima, J.; Dixon, R.A. Down-regulation of hydroxycinnamoyl CoA: Shikimate hydroxycinnamoyl transferase in transgenic alfalfa affects lignification, development and forage quality (2007), Phytochemistry, 68, 1521-1529.
Organisms: Medicago sativa
Natural substrates and products: 4-coumaroyl-CoA + shikimate -> CoA + 5-O-(4-coumaroyl)shikimate
Specific activity: reduction of enzyme activity in down-regulated lines is from at least 15 - 50%
Source tissue: stem; vascular tissue
pH optimum: 7.5 (HCT enzyme activity assay)
Cloning: an antisense construct is generated for down-regulation of HCT
Purification: crude extracts from stem material from various down-regulated and control lines are assayed for extractable HCT enzyme activity
Application: agriculture (HCT is evaluated as a target for forage quality improvement)

Wagner, A.; Ralph, J.; Akiyama, T.; Flint, H.; Phillips, L.; Torr, K.; Nanayakkara, B.; Te Kiri, L. Exploring lignification in conifers by silencing hydroxycinnamoyl-CoA:shikimate hydroxycinnamoyltransferase in Pinus radiata (2007), Proc. Natl. Acad. Sci. USA, 104, 11856-11861.
Organisms: Pinus radiata
Natural substrates and products: 4-coumaroyl-CoA + shikimate -> CoA + 5-O-(4-coumaroyl)shikimate
Inhibitors (-): RNAi (HCT silencing is achieved by transformation of Pinus radiata callus cells with pHF5)
Cloning: the amplified PCR fragments of the putative HCT cDNA clone are sequenced and cloned into a derivative of pAHC25, the resulting plasmid containing the HCT RNAi construct is named pHF5
Purification: tracheary elements are cultured
Application: industry (the global trend toward a biomaterials-based economy makes plant cell walls increasingly important as renewable resources, HCT is a metabolic entry point leading to the biosynthesis of G-lignin in coniferous gymnosperms)

Comino, C.; Hehn, A.; Moglia, A.; Menin, B.; Bourgaud, F.; Lanteri, S.; Portis, E. The isolation and mapping of a novel hydroxycinnamoyltransferase in the globe artichoke chlorogenic acid pathway (2009), BMC Plant Biol., 9, 30.
Organisms: Cynara cardunculus, Cynara cardunculus var. scolymus
Substrates and products: 4-coumaroyl-CoA + quinate <=> CoA + 4-coumaroylquinate [Cynara cardunculus var. scolymus]; caffeoyl-CoA + quinate <=> CoA + caffeoylquinate [Cynara cardunculus var. scolymus]
Source tissue: leaf (real time PCR experiments demonstrate an increase in the expression level of HQT in UV-C treated leaves) [Cynara cardunculus var. scolymus, Cynara cardunculus]
Molecular weight: 50000 Da (calculated from cDNA) [Cynara cardunculus var. scolymus, Cynara cardunculus]
pH optimum: 7.5 (assay at) [Cynara cardunculus var. scolymus]
Temperature optimum: 30 °C (assay at) [Cynara cardunculus var. scolymus]
Cloning: recombinantly expressed in Escherichia coli [Cynara cardunculus var. scolymus]

Sullivan, M. A novel red clover hydroxycinnamoyl transferase has enzymatic activities consistent with a role in phaselic acid biosynthesis (2009), Plant Physiol., 150, 1866-1879.
Organisms: Trifolium pratense
Substrates and products: 4-coumaroyl-CoA + L-malate -> CoA + 2-O-(4-coumaryl)-L-malate; 4-coumaroyl-CoA + quinate -> CoA + 4-coumaroylquinate (reaction products are detected when quinic acid is used as an acceptor, although the amount of product formed is less than 2% of that formed when shikimic acid serves as the acceptor); 4-coumaroyl-CoA + shikimate -> CoA + 5-O-(4-coumaroyl)shikimate; caffeoyl-CoA + L-malate -> CoA + 2-O-caffeoyl-L-malate; caffeoyl-CoA + quinate -> CoA + caffeoylquinate (reaction products are detected when quinic acid is used as an acceptor, although the amount of product formed is less than 2% of that formed when shikimic acid serves as the acceptor); caffeoyl-CoA + shikimate -> CoA + 5-O-caffeoylshikimate; no reaction products are detected when HCT1 and either hydroxycinnamoyl-CoA derivative are incubated with malic acid, Glc, or L-DOPA as acceptor; no reaction products are detected when shikimic acid, quinic acid, Glc, or L-DOPA is used as an acceptor
Source tissue: leaf (expression analyses indicate that HCT1 mRNA accumulates to 4fold higher levels in stems than in leaves); leaf (HCT2 mRNA accumulates to 10fold higher levels in leaves than in stems); stem (expression analyses indicate that HCT1 mRNA accumulates to 4fold higher levels in stems than in leaves); stem (HCT2 mRNA accumulates to 10fold higher levels in leaves than in stems)
Molecular weight: 48300 Da (calculated from cDNA)
pH optimum: 7.5 (assay at)
pH range: 6.1-6.7 (optimal pH range with malate as the acceptor, highest reaction rates are observed for both hydroxycinnamoyl-CoA derivatives between pH 6.1 and 6.7 using sodium phosphate buffer); 7.5-7.9 (optimal pH range with shikimic acid as the acceptor, highest reaction rates are observed for both hydroxycinnamoyl-CoA derivatives between pH 7.5 and 7.9 using sodium phosphate buffer)
Temperature optimum: 30 °C (assay at)
Cloning: expressed in Escherichia coli

Lallemand, L.A.; McCarthy, J.G.; McSweeney, S.; McCarthy, A.A. Purification, crystallization and preliminary X-ray diffraction analysis of a hydroxycinnamoyl-CoA shikimate/quinate hydroxycinnamoyltransferase (HCT) from Coffea canephora involved in chlorogenic acid biosynthesis (2012), Acta Crystallogr. Sect. F, 68, 824-828.
Organisms: Coffea canephora
Natural substrates and products: caffeoyl-CoA + quinate <=> CoA + 5-caffeoylquinate; caffeoyl-CoA + shikimate <=> CoA + 5-caffeoylshikimate
Substrates and products: HCT has a preference for shikimic acid over quinic acid, substrate specifities of the HCT key enzyme, overview
Function: evolution (HCT belongs to the large plant acyl-CoA-dependent BAHD acyltransferase superfamily); metabolism (the last step in CGA biosynthesis is generally catalysed by a specific hydroxycinnamoyl-CoA quinate hydroxycinnamoyltransferase, HQT (c.f. EC 2.3.1.99), but it can also be catalysed by the more widely distributed hydroxycinnamoyl-CoA shikimate/quinate hydroxycinnamoyltransferase, HCT, substrate specifities of the HCT key enzyme, overview)
Subunits: monomer (1 * 48000, recombinant enzyme, SDS-PAGE, 1 * 48464, mass spectrometry); the enzyme is cleaved into two fragments of 24528 Da and 23906 Da overtime. The protease-cleavage site is localized in the central part of the enzyme, corresponding to a large crossover loop connecting the N- and C-terminal domains in BAHD structures
Molecular weight: 45000-50000 Da (recombinant HCT, gel filtration); 48000 Da (1 * 48000, recombinant enzyme, SDS-PAGE, 1 * 48464, mass spectrometry); 48464 Da (1 * 48000, recombinant enzyme, SDS-PAGE, 1 * 48464, mass spectrometry)
pH stability: improved stability in sodium phosphate buffer and at higher pH values
Crystal structure: purified recombinant HCT, sitting drop technique, mixing of 100 nl of 20 mg/ml protein in 20 mM Tris-HCl, pH 7.5, 150 mM NaCl, 5 mM 2-mercaptoethanol, with 100 nl of precipitant solution containing 1.6 M magnesium sulfate, 0.1 M MES pH 6.5, 20°C, 2 months, X-ray diffraction structure determination and analysis at 3.0 A resolution, molecular replacement
Cloning: overexpression of N-terminally His6-tagged HCT in Escherichia coli strain BL21 Star(DE3)pLysS using a commercially available synthetic gene encoding HCT with codons optimized for Escherichia coli expression
Purification: recombinant N-terminally His6-tagged HCT from Escherichia coli strain BL21 Star(DE3)pLysS by nickel affinity chromatography, dialysis, and cleavage of the tag by TEV protease, followed by gel filtration

Kim, B.; Kim, I.; Ahn, J. Characterization of hydroxycinnamoyl-coenzyme A shikimate hydroxycinnamoyltransferase from Populus euramericana (2011), J. Korean Soc. Appl. Biol. Chem., 54, 817-821.
Organisms: Populus x canadensis
Natural substrates and products: 4-coumaroyl-CoA + quinate -> CoA + 5-(4-coumaroyl)quinate; 4-coumaroyl-CoA + shikimate -> CoA + 4-coumaroylshikimate (recombinant HCT shows substrate-specificity towards shikimic acid in contrast to hydroxycinnamoyl-CoA quinate transferase, HQT, EC 2.3.1.99); HCT mediates formation of hydroxycinnamoylquinnate or hydroxycinnamoylshikimate
Substrates and products: 4-coumaroyl-CoA + quinate -> CoA + 4-coumaroylquinate (preferred substrate is shikimate); 4-coumaroyl-CoA + shikimate -> CoA + 4-coumaroylshikimate (preferred substrate is shikimate); in vitro recombinant PeHCT shows substrate-specificity towards shikimic acid
KM: kinetics, overview; 0.0009 mM for shikimate (pH 8.0, 37°C, recombinant GST-tagged enzyme, with 4-coumaroyl-CoA); 0.00582 mM for quinate (pH 8.0, 37°C, recombinant GST-tagged enzyme, with 4-coumaroyl-CoA); 0.00813 mM for 4-coumaroyl-CoA (pH 8.0, 37°C, recombinant GST-tagged enzyme, with shikimate); 0.00964 mM for 4-coumaroyl-CoA (pH 8.0, 37°C, recombinant GST-tagged enzyme, with quinate); 0.9 mM for shikimate (with 4-coumaroyl-CoA, pH 8.0, 37°C); 5.82 mM for quinate (with 4-coumaroyl-CoA, pH 8.0, 37°C); 8.13 mM for 4-coumaroyl-CoA (with shikimate, pH 8.0, 37°C); 9.64 mM for 4-coumaroyl-CoA (with quinate, pH 8.0, 37°C)
Function: evolution (HCT is a member of the BAHD [BEAT (benzylalcohol O-acetyltransferase)] family acyltransferases); evolution (HCT is a member of the BAHD, i.e. BEAT (benzylalcohol O-acetyltransferase), family acyltransferases); metabolism (HCT is likely to be involved in lignin biosynthesis, overview); metabolism (PeHCT might be involved in lignin biosynthesis by formation of 4-coumaroyl shikimate); PeHCT contains a conserved HXXXDG motif that is found in acyltransferase
Source tissue: leaf; PeHCT displays 1.5fold higher expression in the stem than in the leaf, and its expression increases during the growth stage of the leaf; petiole; stem
Subunits: x * 70000, about, recombinant GST-tagged HCT, SDS-PAGE
Molecular weight: 70000 Da (x * 70000, about, recombinant GST-tagged HCT, SDS-PAGE)
pH optimum: 8 (assay at)
Temperature optimum: 37 °C (assay at)
Cloning: expression of GST-tagged HCT in Escherichia coli strain BL21 (DE3); genes PeHCT-1, PeHCT-2, PeHCT-3, PeHCT-4, PeHCT-5, PeHCT-6, and PeHCT-7, expression as GST-tagged enzymes in Escherichia coli strain BL21 (DE3)
Purification: recombinant GST-tagged HCT from Escherichia coli strain BL21 (DE3) by glutathione affinity chromatography; recombinant GST-tagged PeHCT-1, PeHCT-2, PeHCT-3, PeHCT-4, PeHCT-5, PeHCT-6, and PeHCT-7 gene products from Escherichia coli strain BL21 (DE3) by glutathione affinity cromatography

Kim, I.; Kim, B.; Kim, M.; Ahn, J. Characterization of hydroxycinnamoyltransferase from rice and its application for biological synthesis of hydroxycinnamoyl glycerols (2012), Phytochemistry, 76, 25-31.
Organisms: Oryza sativa
Natural substrates and products: no determination of the in vivo substrate
Substrates and products: 4-coumaroyl-CoA + glycerol -> CoA + 2-O-(4-coumaroyl)glycerol + 1-O-(4-coumaroyl)glycerol; 4-coumaroyl-CoA + shikimate -> CoA + 5-O-(4-coumaroyl)shikimate; caffeoyl-CoA + glycerol -> CoA + ?; caffeoyl-CoA + shikimate -> CoA + 5-O-caffeoylshikimate; feruloyl-CoA + glycerol -> CoA + ?; feruloyl-CoA + shikimate -> CoA + 5-O-feruloylshikimate; OsHCT4 mediates the trans-esterification of glycerol as well as shikimic acid in the presence of hydroxycinnamoyl-CoA in vitro, reaction product structure determination by NMR
KM: 0.0601 mM for 4-coumaroyl-CoA (pH 7.5, 37°C, with glycerol); 0.0721 mM for feruloyl-CoA (pH 7.5, 37°C, with glycerol); 0.0859 mM for glycerol (pH 7.5, 37°C, with feruloyl-CoA); 0.102 mM for caffeoyl-CoA (pH 7.5, 37°C, with glycerol); 0.1558 mM for shikimate (pH 7.5, 37°C, with feruloyl-CoA)
Function: evolution (OsHCT1 and OsHCT2 are members of the HCS/QT family, while OsHCT3 and OsHCT4 belong to a distinct group. OsHCT3 and OsHCT4 may employ a different acyl group acceptor)
pH optimum: 7.5 (assay at)
Temperature optimum: 37 °C (assay at)
Cloning: gene OsHCT4, DNA and amino acid sequence determination and analysis, phylogenetic analysis, expression as soluble GST-tagged enzyme using vector pGEX 5X-1 in Escherichia coli strain BL21(DE3)
Purification: soluble recombinant GST-tagged OsHCT4 from Escherichia coli strain BL21(DE3) by glutathione affinity chromatography

Sander, M.; Petersen, M. Distinct substrate specificities and unusual substrate flexibilities of two hydroxycinnamoyltransferases, rosmarinic acid synthase and hydroxycinnamoyl-CoA:shikimate hydroxycinnamoyl-transferase, from Coleus blumei Benth. (2011), Planta, 233, 1157-1171.
Organisms: Coleus scutellarioides
Natural substrates and products: 4-coumaroyl-CoA + shikimate -> CoA + 5-O-(4-coumaroyl)shikimate
Substrates and products: 4-coumaroyl-CoA + 2,3-dihydroxybenzoate -> CoA + ?; 4-coumaroyl-CoA + 3-aminobenzoate -> CoA + ?; 4-coumaroyl-CoA + 3-hydroxyanthranilate -> CoA + 3-(4-coumaroyl)oxyanthranilate; 4-coumaroyl-CoA + 3-hydroxybenzoate -> CoA + 3-(4-coumaroyl)oxybenzoate; 4-coumaroyl-CoA + shikimate -> CoA + 5-O-(4-coumaroyl)shikimate (preferred substrate for HST with shikimate as acceptor substrate is 4-coumaroyl-CoA); caffeoyl-CoA + 2,3-dihydroxybenzoate -> CoA + ?; caffeoyl-CoA + 3-aminobenzoate -> CoA + ?; caffeoyl-CoA + 3-hydroxyanthranilate -> CoA + 3-caffeoyloxyanthranilate; caffeoyl-CoA + 3-hydroxybenzoate -> CoA + 3-caffeoyloxybenzoate; caffeoyl-CoA + shikimate <=> CoA + 5-O-caffeoylshikimate; cinnamoyl-CoA + 2,3-dihydroxybenzoate -> CoA + ?; cinnamoyl-CoA + 3-aminobenzoate -> CoA + ?; cinnamoyl-CoA + 3-hydroxyanthranilate -> CoA + 3-cinnamoyloxyanthranilate; cinnamoyl-CoA + 3-hydroxybenzoate -> CoA + 3-cinnamoyloxybenzoate; cinnamoyl-CoA + shikimate <=> CoA + 5-O-cinnamoylshikimate (very low activity); feruloyl-CoA + 2,3-dihydroxybenzoate -> CoA + ?; feruloyl-CoA + 3-aminobenzoate -> CoA + ?; feruloyl-CoA + 3-hydroxyanthranilate -> CoA + 3-feruloyloxyanthranilate; feruloyl-CoA + 3-hydroxybenzoate -> CoA + 3-feruloyloxybenzoate; feruloyl-CoA + shikimate <=> CoA + 5-O-feruloylshikimate; substrate specificity of recombinant HST: no activity with quinate and anthranilate, and tyramine, tryptamine, serotonin, dopamine, DOPA, 2-phenethylamine, phenol, as acceptors; sinapoyl-CoA + 3-hydroxyanthranilate <=> CoA + 3-sinapoyloxyanthranilate; sinapoyl-CoA + shikimate <=> CoA + 5-O-sinapoylshikimate (very low activity)
KM: kinetics, overview; 0.0015 mM for 4-coumaroyl-CoA (pH 7.0, 30°C, with 3-hydroxybenzoate); 0.0031 mM for 4-coumaroyl-CoA (pH 7.0, 30°C, with 2,3-dihydroxybenzoate); 0.0043 mM for 4-coumaroyl-CoA (pH 7.0, 30°C, with shikimate); 0.0051 mM for caffeoyl-CoA (pH 7.0, 30°C, with 3-hydroxybenzoate); 0.0051 mM for feruloyl-CoA (pH 7.0, 30°C, with shikimate); 0.0088 mM for caffeoyl-CoA (pH 7.0, 30°C, with shikimate); 0.0118 mM for caffeoyl-CoA (pH 7.0, 30°C, with 2,3-dihydroxybenzoate); 0.0185 mM for 4-coumaroyl-CoA (pH 7.0, 30°C, with 3-aminobenzoate); 0.02 mM for sinapoyl-CoA (pH 7.0, 30°C, with shikimate); 0.022 mM for 4-coumaroyl-CoA (pH 7.0, 30°C, with 3-hydroxyanthranilate); 0.0265 mM for cinnamoyl-CoA (pH 7.0, 30°C, with shikimate); 0.0538 mM for caffeoyl-CoA (pH 7.0, 30°C, with 3-hydroxyanthranilate); 0.188 mM for 2,3-Dihydroxybenzoate (pH 7.0, 30°C, with 4-coumaroyl-CoA); 0.332 mM for shikimate (pH 7.0, 30°C, with 4-coumaroyl-CoA); 0.449 mM for 3-Hydroxyanthranilate (pH 7.0, 30°C, with caffeoyl-CoA); 0.473 mM for 3-Hydroxyanthranilate (pH 7.0, 30°C, with 4-coumaroyl-CoA); 0.699 mM for 2,3-Dihydroxybenzoate (pH 7.0, 30°C, with caffeoyl-CoA); 0.733 mM for 3-hydroxybenzoate (pH 7.0, 30°C, with caffeoyl-CoA); 1.677 mM for 3-hydroxybenzoate (pH 7.0, 30°C, with 4-coumaroyl-CoA); 2.235 mM for shikimate (pH 7.0, 30°C, with cinnamoyl-CoA); 2.404 mM for 3-aminobenzoate (pH 7.0, 30°C, with 4-coumaroyl-CoA); 6.495 mM for shikimate (pH 7.0, 30°C, with caffeoyl-CoA); 22.38 mM for shikimate (pH 7.0, 30°C, with feroyl-CoA); 26.13 mM for shikimate (pH 7.0, 30°C, with sinapoyl-CoA)
Function: evolution (HST belongs to the large plant acyl-CoA-dependent BAHD acyltransferase superfamily characterized by mostly conserved sequence motifs, the HxxxD(G) motif containing the catalytically active histidine residue and the DFGWG motif close to the C terminus, phylogenetic analysis, overview)
Subunits: x * 47100, about, sequence calculation
Molecular weight: 47100 Da (x * 47100, about, sequence calculation)
pH optimum: 7 (assay at)
Temperature optimum: 30 °C (assay at)
pI: 5.78 (sequence calculation)
Cloning: gene cbhct2, DNA and amino acid sequence determination and analysis, phylogenetic analysis, expression of His-tagged HST in Escherichia coli strain BL21(DE3)pLysS
Purification: recombinant His-tagged HST from Escherichia coli strain BL21(DE3)pLysS by nickel affinity chromatography and dialysis

Enzyme: EC 2.3.1.133: shikimate O-hydroxycinnamoyltransferase.
Class: Transferases > Acyltransferases > Transferring groups other than aminoacyl groups
Synonyms: CST, HCS/QT, HCT, HCT1, HCT1806, HCT2, HCT2a, HCT4918, HQT, HST, hydroxycinnamoyl CoA quinate/shikimate hydroxycinnamoyl transferase, hydroxycinnamoyl CoA:shikimate hydroxycinnamoyl transferase, hydroxycinnamoyl-CoA shikimate/quinate hydroxycinnamoyltransferase, hydroxycinnamoyl-CoA:quinate hydroxycinnamoyltransferase, hydroxycinnamoyl-CoA:shikimate hydroxycinnamoyl transferase, hydroxycinnamoyl-CoA:shikimate hydroxycinnamoyl-transferase, hydroxycinnamoyl-CoA:shikimate hydroxycinnamoyltransferase, hydroxycinnamoyl-CoA:shikimate O-hydroxycinnamoyl transferase, hydroxycinnamoyl-CoA:shikimate/quinate hydroxycinnamoyltransferase, hydroxycinnamoyl-coenzyme A shikimate/quinate hydroxycinnamoyltransferase, hydroxycinnamoyltransferase, hydroxycinnamoyltransferase, shikimate, OsHCT4, p-coumaroyl shikimate transferase, p-coumaroyl-CoA:5-O-shikimate p-coumaroyl transferase, p-coumaroyl-CoA:shikimic acid p-coumaroyl transferase, p-hydroxycinnamoyl-CoA:shikimate-p-hydroxycinnamoyl transferase, shikimate hydroxycinnamoyltransferase
BRENDA pathways: phenylpropanoid biosynthesis
KEGG pathways: Biosynthesis of secondary metabolites; Flavonoid biosynthesis; Phenylpropanoid biosynthesis; Stilbenoid, diarylheptanoid and gingerol biosynthesis
MetaCyc pathways: avenanthramide biosynthesis; caffeoylglucarate biosynthesis; chlorogenic acid biosynthesis I; chlorogenic acid biosynthesis II; phaselate biosynthesis; phenylpropanoid biosynthesis
Strack 1987a, Protein: rye, var. Kustro
Strack 1987b, Protein: D.F.L. von Schlechtendal
Lotfy 1992, Protein: young green dates
Lotfy 1995, Protein: young green dates
Gang 2002, Protein: SW and EMX-1
Hoffmann 2003, Protein: HST (Q8GSM7)
Ramirez-Ahumada 2006, Names used: CST [Zingiber officinale, Curcuma longa]; p-coumaroyl shikimate transferase [Zingiber officinale, Curcuma longa]; p-coumaroyl-CoA:5-O-shikimate p-coumaroyl transferase [Zingiber officinale, Curcuma longa]
Chen 2006, Names used: HCT; hydroxycinnamoyl CoA quinate/shikimate hydroxycinnamoyl transferase
Shadle 2007, Protein: Medicago sativa L.
Shadle 2007, Names used: hydroxycinnamoyl CoA:shikimate hydroxycinnamoyl transferase
Wagner 2007, Names used: HCT; hydroxycinnamoyl-CoA:shikimate hydroxycinnamoyltransferase; shikimate hydroxycinnamoyltransferase
Comino 2009, Protein: C3PTS8 [Cynara cardunculus]; C3PTS7 [Cynara cardunculus var. scolymus]
Comino 2009, Names used: HQT [Cynara cardunculus var. scolymus, Cynara cardunculus]; hydroxycinnamoyl-CoA:quinate hydroxycinnamoyltransferase [Cynara cardunculus var. scolymus, Cynara cardunculus]; hydroxycinnamoyltransferase [Cynara cardunculus var. scolymus, Cynara cardunculus]
Sullivan 2009, Protein: HCT1A (B6D7P1), HCT2 (B6D7P2), HCT1B (B6DQK4) (HCT1A (B6D7P1): cDNA HCT1A (almost identical to HCT1B); HCT1B (B6DQK4): cDNA HCT1B (almost identical to HCT1A))
Sullivan 2009, Names used: HCT1 (two cDNAs are isolated HCT1A and HCT1B which are nearly identical); HCT2; hydroxycinnamoyltransferase
Lallemand 2012, Protein: HCT (A4ZKE4)
Lallemand 2012, Names used: HCT; hydroxycinnamoyl-CoA shikimate/quinate hydroxycinnamoyltransferase
Kim 2011, Protein: genes PeHCT-1, PeHCT-2, PeHCT-3, PeHCT-4, PeHCT-5, PeHCT-6, and PeHCT-7
Kim 2011, Names used: HCT; hydroxycinnamoyl-coenzyme A shikimate/quinate hydroxycinnamoyltransferase; shikimate hydroxycinnamoyltransferase
Kim 2012, Protein: gene OsHCT4
Kim 2012, Names used: HCS/QT; hydroxycinnamoyl-CoA shikimate/quinate hydroxycinnamoyltransferase; OsHCT4
Sander 2011, Protein: cbhct2 (E8ZAP2) (gene cbhct2)
Sander 2011, Names used: HST; hydroxycinnamoyl-CoA:shikimate hydroxycinnamoyl-transferase